SIP1 (SGD:S000002830)
Organism: Saccharomyces cerevisiae S288C
Type: Gene Ontology causal activity model

Annotated activities:
- SIP1 acts in signal transduction [PMID 10990457]
- SIP1 acts in regulation of protein-containing complex assembly [PMID 9121458]
Other statements:
- SIP1 (contributes to AMP-activated protein kinase activity) [PMID 10990457]
- SIP1 (located in cytosol) [PMID 14966266]
- SIP1 (located in fungal-type vacuole) [PMID 11331606]
- SIP1 (located in vacuolar membrane) [PMID 14966266]
- SIP1 (part of nucleotide-activated protein kinase complex) [PMID 9121458]